MIR1972-2 (Homo sapiens): relations recorded in Comparative Toxicogenomics Database
This database curates links between chemicals and genes. Its gene-to-gene pairs are inferred by rule, often only because both genes are linked to the same chemical, so the cited papers may not show a direct effect.

MIR1972-2 controls expression of BCL2L1 [PMID 30713602]; MYCN [PMID 30713602]; SIRT2 [PMID 30713602].
MIR1972-2 is affected by cannabidiol [PMID 30713602].